Text mining of the figure suggests these Homo sapiens genes: SAMD9L, SOD1, GAPDH, EGFR

Caption: BPA increases downstream survival proteins and GPER while attenuating the growth inhibitory effects of EGFR inhibition. (A) SUM149 cells were treated for 30 min with BPA at the indicated concentrations and western blotting carried out for Bcl-2, SOD1 and GPER expression with GAPDH used as a loading control. Numbers represent fold change of total protein relative to GAPDH normalized to untreated. (B) Schema: the effect of BPA in ER-negative, GPER-positive () SUM149 IBC cells. BPA activates EGFR and ERK signaling leading to an increased proliferative phenotype, increased alternate estrogen receptor GPER levels and upregulation of survival and antioxidant proteins Bcl-2 and SOD1. Antagonism of EGFR activation by GW583340 (,,), respectively, reverses the proliferative effect of BPA. However, BPA can overcome the growth inhibitory effect of GW583340 in a longer-term assay of cancer growth and progression. The numbers on the schema represent references as described above.
Paper: Bisphenol A activates EGFR and ERK promoting proliferation, tumor spheroid formation and resistance to EGFR pathway inhibition in estrogen receptor-negative inflammatory breast cancer cells. Scott J. Sauer, et al. Carcinogenesis. 2017 Mar :bgx003. PMC5963742, F5
Pathway figure: BPA increases downstream survival proteins and GPER while attenuating the growth inhibitory effects of EGFR inhibition
